A compound

Properties
* Formula: C6H14N4O2
* Exact mass: 174.1117
* Mol weight: 174.20

Reactions
* L-Arginine <=> this compound (R00567, EC 5.1.1.10, 5.1.1.9)
* this compound + H2O <=> D-Ornithine + Urea (R02458, EC 3.5.3.10)
* this compound + H2O + Oxygen <=> 5-Guanidino-2-oxopentanoate + Ammonia + Hydrogen peroxide (R02923, EC 1.4.3.3)
* this compound + 2-Oxo acid <=> 5-Guanidino-2-oxopentanoate + D-Amino acid (R02924, EC 2.6.1.21)
* this compound + Acceptor <=> Iminoarginine + Reduced acceptor (R11016, EC 1.4.99.6)
* this compound + Acceptor + H2O <=> 5-Guanidino-2-oxopentanoate + Ammonia + Reduced acceptor (R11018, EC 1.4.99.6)

Pathways
* D-Amino acid metabolism (map00470)
* Metabolic pathways (map01100)

Modules
* D-Arginine racemization, D-arginine => L-arginine (M00947)

Classification
* Compounds with biological roles > Peptides > Amino acids > Other amino acids

The compound described above: D-Arginine
KEGG compound C00792
Also called: D-2-Amino-5-guanidinovaleric acid

Cross-references
* CAS: 157-06-2
* PubChem: 4050
* ChEBI: 15816
* PDB-CCD: DAR[PDBj]
* NIKKAJI: J9.186C
